Tenm2 (MGI:MGI:1345184)
Organism: Mus musculus
Type: Gene Ontology causal activity model

Annotated activities:
- Tenm2 has identical protein binding; input Tenm2 [PMID 12000766]
- Tenm2 has protein binding; input Tenm1 [PMID 12000766]
- Tenm2 has protein binding; input Tenm3 [PMID 12000766]
Other statements:
- Tenm2 (located in plasma membrane) [PMID 10625539]